Relations of Homo sapiens HOOK1 in Comparative Toxicogenomics Database, through Pathway Commons
Pathway Commons computed the links between genes from records about chemicals. Many just mean that two genes share a chemical or a treatment in the cited papers.

HOOK1 has its expression controlled by TGFB1 [PMID 30165855].
HOOK1 is affected by (-)-demecolcine [PMID 23649840]; 17beta-estradiol [PMID 30165855]; 2,3,7,8-tetrachlorodibenzodioxine [PMID 20106945, 21632981, 33387578]; CGP 52608 [PMID 28238834]; Delta(9)-tetrahydrocannabinol [PMID 29691375]; FR900359 [PMID 37730182]; N(alpha)-methyl-L-tryptophan [PMID 31054353]; Resveratrol [PMID 23557933]; Selenium [PMID 19244175]; Vincristine [PMID 23649840]; Vitamin E [PMID 19244175]; aflatoxin B1 [PMID 27153756]; all-trans-retinoic acid [PMID 23724009]; amphotericin B [PMID 28534445]; aristolochic acid A [PMID 33212167]; benzo[a]pyrene [PMID 27901495]; bisphenol F [PMID 31601247]; butanal [PMID 26079696]; caffeine [PMID 35688186]; calcitriol [PMID 26485663]; cyclosporin A [PMID 27989131]; dicrotophos [PMID 28302478]; doxorubicin [PMID 29803840]; entinostat [PMID 27188386]; folic acid [PMID 21867686].
HOOK1 is affected by formaldehyde [PMID 23649840]; fulvestrant [PMID 31601247]; methylmercury chloride [PMID 23179753, 27188386]; paclitaxel [PMID 19682730]; paracetamol [PMID 21420995, 29067470]; perfluorooctane-1-sulfonic acid [PMID 27153767]; quercetin [PMID 21632981]; silicon dioxide [PMID 25895662]; sunitinib [PMID 31533062]; tunicamycin [PMID 22378314]; valproic acid [PMID 23179753, 23527032, 25979313, 27188386, 29154799].
HOOK1 is in a complex with RORA.